Pathway figure: Model depicting the role of 5-PP-IP5 in CDK stability and PHO pathway activation in C
Paper: IP7-SPX Domain Interaction Controls Fungal Virulence by Stabilizing Phosphate Signaling Machinery. Desmarini Desmarini, et al. mBio. 2020 Sep-Oct;11(5):e01920-20. PMC7587432, F6

Caption: Model depicting the role of 5-PP-IP5 in CDK stability and PHO pathway activation in C. neoformans. The binding of 5-PP-IP5 to the SPX domain of Pho81 in C. neoformans promotes Pho81 association with Pho80-Pho85 (A) and Pcl6/7-Pho85 (B). 5-PP-IP5, which is negatively charged, forms electrostatic interactions with the lysine surface cluster in the SPX domain of native Pho81 and with unidentified basic residues in cyclins Pho80 and Pcl6/7 and therefore stabilizes each CDK complex irrespective of phosphate status. In panel A, 5-PP-IP5-bound Pho81 inhibits Pho85 during phosphate deprivation, preventing phosphorylation of Pho4 and triggering PHO pathway activation to promote pathogenicity. In contrast, 5-PP-IP5 binding-defective Pho81 cannot form a stable complex with Pho80-Pho85 and Pho85 remains active, phosphorylating Pho4 to prevent PHO pathway activation. In panel B, 5-PP-IP5-bound Pho81 may also regulate Pcl6-Pho85 to fine-tune glycogen metabolism. In both panels A and B, 5-PP-IP5 binding-defective Pho81 is unstable and becomes degraded.
